Published model iCB925: Pyrimidine metabolism
Organism: an organism that the file does not name
3 reactions and 4 genes.
The model file names no subsystems; reactions are grouped by the subsystem or pathway that their identifiers have in BiGG, VMH, KEGG or MetaCyc, so a group may be only a fragment of its pathway.

reaction | equation | compartment | EC | gene rule | PMID
DCMPDA: DCMP deaminase | dcmp + h2o + h => dump + nh4 | cytoplasm | 3.5.4.12 | Cbei_0409 | -
DCTPD2: DCTP deaminase | ctp + h2o + h => nh4 + utp | cytoplasm | 3.5.4.13 | Cbei_4595 | -
URIK3: Uridine kinase (ITP:Uridine) | itp + uri => h + idp + ump | cytoplasm | 2.7.1.48 | Cbei_2856 or Cbei_4512 | -